Pathway figure: Network interaction diagrams of the carotenoid pathways in roses
Paper: Integrated transcriptome and metabolome analyses provide molecular insights into the transition of flower color in the rose cultivar ‘Juicy Terrazza’. Yun Xuan, et al. BMC Plant Biol. 2025;25(NA). PMC12231300, F9

Caption: Network interaction diagrams of the carotenoid pathways in roses. A. Connection network between DEGs and DAMs. B. Connection network between TFs and carotenoid-related genes. Yellow squares represent carotenoid-related metabolites. Pale yellow circles represent carotenoid-related genes. Blue triangles represent TFs. Black lines and green lines represent positive and negative correlations, respectively, as determined by a Pearson correlation coefficient |r|> 0.8
